A KEGG ortholog group

Pathways:
Transcriptional misregulation in cancer (map05202)
Prostate cancer (map05215)

Diseases:
Prostate cancer (H00024)

Functional classification:
KEGG Orthology (KO) > Brite Hierarchies > Protein families: genetic information processing > Transcription factors
Transcription factors > Eukaryotic type > Helix-turn-helix > Tryptophan clusters Ets-type

Name of this ortholog: ets translocation variant 5
KEGG ortholog K15593
Symbol: ETV5

Genes in model organisms:
Homo sapiens (human): ETV5
Mus musculus (house mouse): Etv5
Drosophila melanogaster (fruit fly): Ets96B
Rattus norvegicus (rat): Etv5
Danio rerio (zebrafish): etv5b, etv5a

References:
Tu JJ et al. Gene fusions between TMPRSS2 and ETS family genes in prostate cancer: frequency and transcript variant analysis by RT-PCR and FISH on paraffin-embedded tissues. Mod Pathol 20:921-8 (2007) doi:10.1038/modpathol.3800903
Monte D et al. Genomic organization of the human ERM (ETV5) gene, a PEA3 group member of ETS transcription factors. Genomics 35:236-40 (1996) PMID:8661127
